FANCC (Homo sapiens): relations recorded in Comparative Toxicogenomics Database
This database curates links between chemicals and genes. Its gene-to-gene pairs are inferred by rule, often only because both genes are linked to the same chemical, so the cited papers may not show a direct effect.

FANCC changes the state of INSR [PMID 22482891].
FANCC has its expression controlled by CYP3A4 [PMID 33884520]; PPARA [PMID 19710929].
FANCC is affected by (-)-epigallocatechin 3-gallate [PMID 22079256]; 17beta-estradiol [PMID 16705744]; 2,3,7,8-tetrachlorodibenzodioxine [PMID 21570461, 22298810]; 5-aza-2'-deoxycytidine [PMID 23300844]; 5-fluorouracil [PMID 16557594]; Aflatoxin B2 alpha [PMID 30157460]; Arsenic [PMID 25304211]; Arsenic Trioxide [PMID 15070760]; CGP 52608 [PMID 28238834]; aflatoxin B1 [PMID 21641981, 30157460]; all-trans-retinoic acid [PMID 33167477]; benzo[a]pyrene [PMID 22316170, 26238291, 27901495, 30157460]; benzo[a]pyrene diol epoxide I [PMID 26238291]; benzo[e]pyrene [PMID 30157460]; calcitriol [PMID 21592394]; cannabidiol [PMID 36519830]; carbamazepine [PMID 24752500]; cisplatin [PMID 19561079, 21532991, 23300844, 24865317]; diclofenac [PMID 24752500]; genistein [PMID 16705744]; lycopene [PMID 16886892]; methapyrilene [PMID 30157460]; pirinixic acid [PMID 19710929]; potassium chromate [PMID 22079256]; rotenone [PMID 18191903].
FANCC is affected by sunitinib [PMID 31533062]; testosterone [PMID 21592394, 33359661]; testosterone enanthate [PMID 17440010]; valproic acid [PMID 25979313, 29154799].
FANCC is in a complex with RORA.